Organism: Bacillus sp. (strain 707)

Member: Glucan 1,4-alpha-maltohexaosidase, UniProt P19571, EC 3.2.1.98
  Hydrolysis of (1->4)-alpha-D-glucosidic linkages in amylaceous polysaccharides, to remove successive maltohexaose residues from the non-reducing chain ends.
  Cofactors: Ca(2+), Na(+)
  Location: Secreted

Pathway: starch degradation (glycan degradation) in Bacillus sp. (strain 707).
